Organism: Homo sapiens
EC: 6.4.1.4

## Reactions catalysed
3-Methylcrotonyl-CoA + Adenosine triphosphate + Hydrogen carbonate => 3-Methylglutaconyl-CoA + Adenosine diphosphate

Enzyme or complex: Methylcrotonoyl-CoA carboxylase beta chain, mitochondrial (MCCC2, UniProt Q9HCC0)